Text mining of the figure suggests these Homo sapiens genes: F5, FAM20C, VSIG4, WSB2, ITGAV, MCEMP1, C3, SOCS6, PGD, PTAFR, CCR1, GSR, G6PD, TRIM25, CXCL8, FGR, HSD3B7, POR, VASP, TNF, FBP1, ABHD5, ADAM17, NDST1, PSMB6, GPC4, LPCAT3, XYLT1

Paper: PMC7601745
Pathway figure: Indoxyl Sulfate-Mediated Metabolic Alteration of Transcriptome Signatures in Monocytes of Patients with End-Stage Renal Disease (ESRD)
